Doxifluridine (cpd16329) in ModelSEED biochemistry

formula C9H11FN2O5, charge 0, mass 246.0; SMILES C[C@H]1O[C@@H](n2cc(F)c(=O)[nH]c2=O)[C@H](O)[C@@H]1O; InChIKey ZWAOHEXOSAUJHY-ZIYNGMLESA-N

Synonyms: 5'-Deoxy-5-fluorouridine

KEGG C12739

Formed in:
- H2O + H+ + 5'-Deoxy-5-fluorocytidine => NH3 + Doxifluridine (rxn11749, EC 3.5.4.5)
Consumed in:
- Phosphate + Doxifluridine <=> 5-FU + 5-Deoxyribose-1-phosphate (rxn11750, EC 2.4.2.4)